# Trp_leader regulon

Organism: Shewanella loihica PV-4
Source: RegPrecise 3
Regulator type: RNA regulatory element
Size: 6 genes in 1 operons
Method: comparative genomics reconstruction; positions are relative to the first gene's start codon

Regulated operons:
Operon trpE-trpG-trpD-trpC-trpB-trpA
  Element: TCAACTGGTGGTGGC... at -200 (score 34.5)
  trpE (Shew_2251): Anthranilate synthase, aminase component (EC 4.1.3.27) # TrpAa
  trpG (Shew_2252): Anthranilate synthase, amidotransferase component (EC 4.1.3.27) # TrpAb
  trpD (Shew_2253): Anthranilate phosphoribosyltransferase (EC 2.4.2.18)
  trpC (Shew_2254): Indole-3-glycerol phosphate synthase (EC 4.1.1.48) / Phosphoribosylanthranilate isomerase (EC 5.3.1.24)
  trpB (Shew_2255): Tryptophan synthase beta chain (EC 4.2.1.20)
  trpA (Shew_2256): Tryptophan synthase alpha chain (EC 4.2.1.20)

Biological process: Tryptophan biosynthesis
Regulator family: RF00513
Regulog: Trp_leader - Shewanellaceae
